mycobacterial arabinogalactan containing linear arabinofuran (cpd23216) in ModelSEED biochemistry

formula C514H834NO382P2, charge -3, mass 13201.967; SMILES C/C=C(/C)CC/C=C(/C)CC/C=C(/C)CC/C=C(/C)CC/C=C(/C)CC/C=C(/C)CC/C=C(/C)CC/C=C(/C)CC/C=C(\C)CC/C=C(\C)COP(=O)([O-])OP(=O)([O-])O[C@@H]1O[C@H](CO)[C@@H](O[C@@H]2O[C@@H](C)[C@H](O[C@@H]3OC([C@@H](CO)O[C@@H]4OC([C@H](O)CO[C@@H]5OC([C@@H](CO)O[C@@H]6OC([C@@H](CO[C@@H]7OC([C@@H](CO)O[C@@H]8OC([C@@H](CO[C@@H]9OC([C@@H](CO)O[C@@H]%10OC([C@@H](CO[C@@H]%11OC([C@@H](CO)O[C@@H]%12OC([C@H](O)CO[C@@H]%13OC([C@@H](CO)OC%14=C([O-])[C@@H](O)C([C@H](O)CO[C@@H]%15OC([C@@H](CO)O[C@@H]%16OC([C@H](O)CO[C@@H]%17OC([C@@H](CO)O[C@@H]%18OC([C@H](O)CO[C@@H]%19OC([C@@H](CO)O[C@@H]%20OC([C@H](O)CO[C@@H]%21OC([C@H](CO)O[C@@H]%22OC([C@H](O)CO[C@@H]%23OC([C@@H](CO)O[C@@H]%24OC([C@H](O)CO[C@@H]%25OC([C@@H](CO)O[C@@H]%26OC([C@H](O)CO[C@@H]%27OC([C@@H](CO)O[C@@H]%28OC([C@H](O)CO[C@@H]%29OC([C@@H](CO)O[C@@H]%30OC([C@H](O)CO[C@@H]%31OC([C@@H](CO)O[C@@H]%32OC([C@H](O)CO)[C@H](O)[C@H]%32O)[C@H](O)[C@H]%31O)[C@H](O)[C@H]%30O)[C@H](O)[C@H]%29O)[C@H](O)[C@H]%28O)[C@H](O)[C@H]%27O)[C@H](O)[C@H]%26O)[C@H](O)[C@H]%25O)[C@H](O)[C@H]%24O)[C@H](O)[C@H]%23O)[C@H](O)[C@H]%22O)[C@H](O)[C@H]%21O)[C@H](O)[C@H]%20O)[C@H](O)[C@H]%19O)[C@H](O)[C@H]%18O)[C@H](O)[C@H]%17O)[C@H](O)[C@H]%16O)[C@H](O)[C@H]%15O)O%14)[C@H](O)[C@H]%13O)[C@H](O)[C@H]%12O)[C@H](O)[C@H]%11O)OC%11O[C@H](COC%12O[C@H](COC%13O[C@H](COC%14O[C@H](COC%15O[C@H](COC%16O[C@H](COC%17O[C@H](COC%18O[C@H](COC%19O[C@H](COC%20O[C@H](COC%21O[C@H](COC%22O[C@H](COC%23O[C@H](COC%24O[C@H](COC%25O[C@H](COC%26O[C@H](COC%27O[C@H](COC%28O[C@H](CO)[C@@H](O)[C@@H]%28O)[C@@H](O)[C@@H]%27O)[C@@H](O)[C@@H]%26O)[C@@H](O)[C@@H]%25O)[C@@H](O)[C@@H]%24O)[C@@H](O)[C@@H]%23O)[C@@H](O)[C@@H]%22O)[C@@H](O)[C@@H]%21O)[C@@H](O)[C@@H]%20O)[C@@H](O)[C@@H]%19O)[C@@H](O)[C@@H]%18O)[C@@H](O)[C@@H]%17O)[C@@H](O)[C@@H]%16O)[C@@H](O)[C@@H]%15O)[C@@H](O)[C@@H]%14O)[C@@H](O)[C@@H]%13O)[C@@H](O)[C@@H]%12O)[C@@H](O)[C@@H]%11O)[C@H](O)[C@H]%10O)[C@H](O)[C@H]9O)OC9O[C@H](COC%10O[C@H](COC%11O[C@H](COC%12O[C@H](COC%13O[C@H](COC%14O[C@H](COC%15O[C@H](COC%16O[C@H](COC%17O[C@H](COC%18O[C@H](COC%19O[C@H](COC%20O[C@H](COC%21O[C@H](COC%22O[C@H](COC%23O[C@H](COC%24O[C@H](COC%25O[C@H](COC%26O[C@H](CO)[C@@H](O)[C@@H]%26O)[C@@H](O)[C@@H]%25O)[C@@H](O)[C@@H]%24O)[C@@H](O)[C@@H]%23O)[C@@H](O)[C@@H]%22O)[C@@H](O)[C@@H]%21O)[C@@H](O)[C@@H]%20O)[C@@H](O)[C@@H]%19O)[C@@H](O)[C@@H]%18O)[C@@H](O)[C@@H]%17O)[C@@H](O)[C@@H]%16O)[C@@H](O)[C@@H]%15O)[C@@H](O)[C@@H]%14O)[C@@H](O)[C@@H]%13O)[C@@H](O)[C@@H]%12O)[C@@H](O)[C@@H]%11O)[C@@H](O)[C@@H]%10O)[C@@H](O)[C@@H]9O)[C@H](O)[C@H]8O)[C@H](O)[C@H]7O)OC7O[C@H](COC8O[C@H](COC9O[C@H](COC%10O[C@H](COC%11O[C@H](COC%12O[C@H](COC%13O[C@H](COC%14O[C@H](COC%15O[C@H](COC%16O[C@H](COC%17O[C@H](COC%18O[C@H](COC%19O[C@H](COC%20O[C@H](COC%21O[C@H](COC%22O[C@H](COC%23O[C@H](COC%24O[C@H](CO)[C@@H](O)[C@@H]%24O)[C@@H](O)[C@@H]%23O)[C@@H](O)[C@@H]%22O)[C@@H](O)[C@@H]%21O)[C@@H](O)[C@@H]%20O)[C@@H](O)[C@@H]%19O)[C@@H](O)[C@@H]%18O)[C@@H](O)[C@@H]%17O)[C@@H](O)[C@@H]%16O)[C@@H](O)[C@@H]%15O)[C@@H](O)[C@@H]%14O)[C@@H](O)[C@@H]%13O)[C@@H](O)[C@@H]%12O)[C@@H](O)[C@@H]%11O)[C@@H](O)[C@@H]%10O)[C@@H](O)[C@@H]9O)[C@@H](O)[C@@H]8O)[C@@H](O)[C@@H]7O)[C@H](O)[C@H]6O)[C@H](O)[C@H]5O)[C@H](O)[C@H]4O)[C@H](O)[C@H]3O)[C@@H](O)[C@H]2O)[C@H](O)[C@H]1NC(C)=O; InChIKey AZDVSCUFQWISBF-QYOULBIRSA-K

Synonyms: (Araf)30(Galf)30-Rha-GlcNAc-P-P-C50

MetaCyc CPD-12054

Formed in:
- 51 decaprenylphosphoryl-beta-D-arabinofuranose + (Araf)3(Galf)30-Rha-GlcNAc-P-P-C50 <=> 51 H+ + 51 Decaprenol phosphate + mycobacterial arabinogalactan containing linear arabinofuran (rxn21387)
- 3 Decaprenol phosphate + (Araf)64(Galf)30-Rha-GlcNAc-P-P-C50 => 3 decaprenylphosphoryl-beta-D-arabinofuranose + mycobacterial arabinogalactan containing linear arabinofuran (rxn21394, EC 2.4.2.47)
- 27 decaprenylphosphoryl-beta-D-arabinofuranose + (Araf)3(Galf)30-Rha-GlcNAc-P-P-C50 => 27 H+ + 27 Decaprenol phosphate + mycobacterial arabinogalactan containing linear arabinofuran (rxn58314)
- 6 H+ + 6 Decaprenol phosphate + (Araf)64(Galf)30-Rha-GlcNAc-P-P-C50 => 6 decaprenylphosphoryl-beta-D-arabinofuranose + mycobacterial arabinogalactan containing linear arabinofuran (rxn59074)